Organism: Homo sapiens
EC: 7.1.1.2
Location: Mitochondrion membrane; Multi-pass membrane protein
General function: Involved in NADH dehydrogenase (ubiquinone) activity
Specific function: Core subunit of the mitochondrial membrane respiratory chain NADH dehydrogenase (Complex I) that is believed to belong to the minimal assembly required for catalysis. Complex I functions in the transfer of electrons from NADH to the respiratory chain. The immediate electron acceptor for the enzyme is believed to be ubiquinone (By similarity).
Domains: Oxidored_q1 (PF00361), Oxidored_q5_N (PF01059)

## Reactions
QH2 + Acceptor = Ubiquinone-2 + Reduced acceptor (experimental data; R02166)

## Pathways
Oxidative phosphorylation (map00190); Parkinson disease (map05012)

## Associated metabolites
NAD; NADH; Sulfide; Fe2+; FAD; QH2; Ubiquinone-1; Ubiquinone-2; Ubiquinol 8; Coenzyme Q10; QH(2)

## Gene Ontology
Biological process: small molecule metabolic process; aging; response to hypoxia; cerebellum development; mitochondrial electron transport, NADH to ubiquinone; embryo development
Cellular component: mitochondrial respiratory chain complex I; integral to membrane
Component: mitochondrion; organelle; membrane-bounded organelle; intracellular membrane-bounded organelle
Function: catalytic activity; oxidoreductase activity; oxidoreductase activity, acting on nadh or nadph; nadh dehydrogenase (ubiquinone) activity; nadh dehydrogenase activity; nadh dehydrogenase (quinone) activity
Molecular function: NADH dehydrogenase (ubiquinone) activity
Process: mitochondrial electron transport, nadh to ubiquinone; atp synthesis coupled electron transport; metabolic process; oxidation reduction; generation of precursor metabolites and energy; electron transport chain; respiratory electron transport chain; cellular metabolic process

## References
PMID 12611891, PMID 7219534, PMID 12949126, PMID 11130070, PMID 12840039, PMID 14760490, PMID 3921850, PMID 1959619, PMID 1757091, PMID 6284948, PMID 1377597, PMID 12022039, PMID 3201231, PMID 1959931, PMID 1323207, PMID 8644732, PMID 9452107

Protein: NADH-ubiquinone oxidoreductase chain 4 (gene MT-ND4, UniProt P03905, HMDBP00178); also called NADH dehydrogenase subunit 4